Pathway figure: Physiological changes with aging ()
Paper: How old is “too old” for translational research?. Alain Vergnenegre, et al. Transl Lung Cancer Res. 2014 Apr;3(2):116-119. PMC4367656, Figure 1
Possible Homo sapiens genes, matched automatically to the figure's text: IGF1, PTEN, SIRT1, MTOR

Caption: Physiological changes with aging (). (A) Deregulated nutrient sensing. Overview of the somatroph axis involving growth hormone (GH) and the insulin/insulin growth factor 1 (IGF-1) signaling pathway and its relationship to dietary restriction and aging; (B) mitochondrial dysfunction.
